AIM3 (SGD:S000000312)
GO-CAM causal activity model. Organism: Saccharomyces cerevisiae S288C.

Annotated activities:
- AIM3 acts in barbed-end actin filament capping [mutant phenotype: PMID 23333351]
- AIM3 acts in actin cortical patch assembly [genetic interaction: PMID 21035341]
- AIM3 has no recorded molecular function [no data found: GO_REF:0000015]
Other statements:
- AIM3 (located in actin cortical patch) [direct assay: PMID 21035341]
- AIM3 (located in membrane raft) [direct assay: PMID 15561700]